Phosphorylation on a Tyr residue

Organism: Bacillus subtilis 168
Source: SubtiWiki functional category

Genes and their functions:
- ahpF (BSU_40100): resistance against peroxide stress
- asd (BSU_16750): biosynthesis of threonine, lysine, dipicolic acid, peptidoglycan
- bstD (BSU_12410): unknown
- eno (BSU_33900): enzyme in glycolysis/ gluconeogenesis
- epsB (BSU_34360): biofilm formation
- epsE (BSU_34330): biofilm formation
- flgN (BSU_35420): flagellar filament assembly
- fusA (BSU_01120): translation
- infA (BSU_01390): translation
- ldh (BSU_03050): overflow metabolism, fermentation
- oppA (BSU_11430): initiation of sporulation, competence development
- ptkA (BSU_36250): protein phosphorylation
- ssbA (BSU_40900): DNA replication, DNA repair/ recombination
- ssbB (BSU_36310): required for efficient genetic transformation
- thiC (BSU_08790): biosynthesis of thiamine
- tuaD (BSU_35580): biosynthesis of teichuronic acid
- tufA (BSU_01130): translation
- ugd (BSU_36230): unknown
- ynfE (BSU_18140): unknown
- yorK (BSU_20350): unknown

Parent categories: Groups of genes > Phosphoproteins
